# endo-1,4-beta-xylanase
EC 3.2.1.8
Class: Hydrolases > Glycosylases > Glycosidases, i.e. enzymes that hydrolyse O- and S-glycosyl compounds
Systematic name: 4-beta-D-xylan xylanohydrolase
Also called: endo-(1->4)-beta-xylan 4-xylanohydrolase; endo-1,4-xylanase; xylanase; beta-1,4-xylanase; endo-1,4-xylanase; endo-beta-1,4-xylanase; endo-1,4-beta-D-xylanase; 1,4-beta-xylan xylanohydrolase; beta-xylanase; beta-1,4-xylan xylanohydrolase; endo-1,4-beta-xylanase; beta-D-xylanase

Reaction:
* Endohydrolysis of (1->4)-beta-D-xylosidic linkages in xylans

Orthologs:
* endo-1,4-beta-xylanase (Xyn, EIX, K01181)

History:
* EC 3.2.1.8 created 1961

References:
* HOWARD BH et al. The pentosanases of some rumen bacteria. Biochem J 74:173-80 (1960) PMID:14403433
* Whistler RL and Masek E. Enzymatic hydolysis of xylan. J Am Chem Soc 77:1241-1243 (1955)
